MNXR198229: UDP-glucose:anthocyanidin 3-O-D-glucosyltransferase

Reaction: UDP (MNXM1102128) + cyanidin 3-O-beta-D-glucoside (MNXM1371015) + H(+) (MNXM1) = UDP-alpha-D-glucose (MNXM1364019) + cyanidin (MNXM1372542)
Mass and charge balanced.
EC numbers: 2.4.1.115 (anthocyanidin 3-O-glucosyltransferase)

The same reaction in each source database:
- KEGG R06535 (UDP-glucose:anthocyanidin 3-O-D-glucosyltransferase): Cyanidin + UDP-glucose <=> Cyanidin 3-O-glucoside + UDP
- MetaCyc RXN1F-775: UDP-alpha-D-glucose + cyanidin => cyanidin-3-O-beta-D-glucoside + UDP + H+
- Rhea 60100: cyanidin + UDP-alpha-D-glucose = cyanidin 3-O-beta-D-glucoside + UDP + H(+)
